MNXR185624: reaction in the MetaNetX namespace

Reaction: CMP + alpha-Neu5Ac-(2->6)-beta-D-Gal-(1->4)-beta-D-GlcNAc-(1->3)-beta-D-Gal-(1->4)-beta-D-Glc-(1<->1')-Cer = CMP-N-acetyl-beta-neuraminate + D-Galactosyl-1,4-N-acetyl-beta-D-glucosaminyl-1,3-beta-D-galactosyl- 1,4-beta-D-glucosylceramide
Not balanced or not checked.
Compounds:
- CMP (MNXM1103302; chebi:60377), C9H12N3O8P, charge -2, SMILES NC1=NC(=O)N([C@@H]2O[C@H](COP(=O)([O-])[O-])[C@@H](O)[C@H]2O)C=C1
- alpha-Neu5Ac-(2->6)-beta-D-Gal-(1->4)-beta-D-GlcNAc-(1->3)-beta-D-Gal-(1->4)-beta-D-Glc-(1<->1')-Cer (MNXM731256; chebi:28278), C56H96N3O31*, charge 0, SMILES [*]C(=O)N[C@@H](CO[C@@H]1O[C@H](CO)[C@@H](O[C@@H]2O[C@H](CO)[C@H](O)[C@H](O[C@@H]3O[C@H](CO)[C@@H](O[C@@H]4O[C@H](CO[C@]5(C(=O)O)C[C@H](O)[C@@H](NC(C)=O)[C@H]([C@H](O)[C@H](O)CO)O5)[C@H](O)[C@H](O)[C@H]4O)[C@H](O)[C@H]3NC(C)=O)[C@H]2O)[C@H](O)[C@H]1O)[C@H](O)/C=C/CCCCCCCCCCCCC
- CMP-N-acetyl-beta-neuraminate (MNXM1103953; chebi:57812), C20H29N4O16P, charge -2, SMILES CC(=O)N[C@H]1[C@H]([C@H](O)[C@H](O)CO)O[C@](OP(=O)([O-])OC[C@H]2O[C@@H](N3C=CC(N)=NC3=O)[C@H](O)[C@@H]2O)(C(=O)[O-])C[C@@H]1O
- D-Galactosyl-1,4-N-acetyl-beta-D-glucosaminyl-1,3-beta-D-galactosyl- 1,4-beta-D-glucosylceramide (MNXM91545; seedM:cpd02994), C45H79N2O23*, charge 0, SMILES [*]C(=O)N[C@@H](CO[C@@H]1O[C@H](CO)[C@@H](O[C@@H]2O[C@H](CO)[C@H](O)[C@H](O[C@@H]3O[C@H](CO)[C@@H](O[C@@H]4O[C@H](CO)[C@H](O)[C@H](O)[C@H]4O)[C@H](O)[C@H]3NC(C)=O)[C@H]2O)[C@H](O)[C@H]1O)[C@H](O)/C=C/CCCCCCCCCCCCC

The same reaction in each source database:
- ModelSEED rxn44253: CMP-N-acetylneuraminate + D-Galactosyl-1,4-N-acetyl-beta-D-glucosaminyl-1,3-beta-D-galactosyl- 1,4-beta-D-glucosylceramide = CMP + H+ + Ganglioside-6-LM1
